# BZIP transcription factor complex, BATF-ATF3
Type: complex
Organism: Homo sapiens
Identifier: SIGNOR-C706
Members: ATF3, BATF

Curated causal relations that act on it:
- ATF3 (Cyclic AMP-dependent transcription factor ATF-3) is a component of BZIP transcription factor complex, BATF-ATF3 (complex).
  Evidence (PMID 28186491; Homo sapiens): An important and recurring observation is that several ATF3 heterodimers (BATF3•ATF3, JUN•ATF3, and JUNB•ATF3) can associate with the CRE site that is bound by the ATF3 homodimer (Figure 4).
- BATF (Basic leucine zipper transcriptional factor ATF-like) is a component of BZIP transcription factor complex, BATF-ATF3 (complex).
  Evidence (PMID 28186491; Homo sapiens): An important and recurring observation is that several ATF3 heterodimers (BATF3•ATF3, JUN•ATF3, and JUNB•ATF3) can associate with the CRE site that is bound by the ATF3 homodimer (Figure 4).